MNXR155716: 2,4-dienoyl-CoA reductase (NADPH) (8:2(2E,4Z))

Reaction: (2E,4Z)-octadienoyl-CoA (MNXM1093460) + NADPH (MNXM738702) = (3E)-octenoyl-CoA (MNXM1093464) + NADP(+) (MNXM5)
Not balanced or not checked.
Compounds:
- (2E,4Z)-octadienoyl-CoA (MNXM1093460; biggM:oc24coa)
- NADPH (MNXM738702; chebi:57783), C21H26N7O17P3, charge -4, SMILES NC(=O)C1=CN([C@@H]2O[C@H](COP(=O)([O-])OP(=O)([O-])OC[C@H]3O[C@@H](N4C=NC5=C4N=CN=C5N)[C@H](OP(=O)([O-])[O-])[C@@H]3O)[C@@H](O)[C@H]2O)C=CC1
- (3E)-octenoyl-CoA (MNXM1093464; biggM:oc3coa)
- NADP(+) (MNXM5; chebi:58349), C21H25N7O17P3, charge -3, SMILES NC(=O)C1=CC=C[N+]([C@@H]2O[C@H](COP(=O)([O-])OP(=O)([O-])OC[C@H]3O[C@@H](N4C=NC5=C4N=CN=C5N)[C@H](OP(=O)([O-])[O-])[C@@H]3O)[C@@H](O)[C@H]2O)=C1

The same reaction in each source database:
- BiGG DECOAR82_2E4Z_m (2,4-dienoyl-CoA reductase (NADPH) (8:2(2E,4Z))): Nicotinamide adenine dinucleotide phosphate + (3E)-octenoyl-CoA = H+ + Nicotinamide adenine dinucleotide phosphate - reduced + (2E,4Z)-octadienoyl-CoA
